Organism: Shewanella frigidimarina (strain NCIMB 400)

Sub-pathway: dTMP from thymine
Step 1 of 2: Thymidine phosphorylase, gene deoA (Sfri_1003), UniProt Q086F9, EC 2.4.2.4
  thymidine + phosphate = 2-deoxy-alpha-D-ribose 1-phosphate + thymine [RHEA:16037]
  Evidence for the pathway: by sequence model

Pathway: dTMP biosynthesis via salvage pathway (pyrimidine metabolism) in Shewanella frigidimarina (strain NCIMB 400).
